IGHA1: pathway-derived functional interactions
Reactome functional interaction network. Organism: Homo sapiens.

IGHA1 is functionally linked, without direction, to [same complex, shared input] FCAMR.
IGHA1 is functionally linked, without direction, to [same complex] AMBP, IGHV, IGHV1-2, IGHV1-46, IGHV1-69, IGHV2-5, IGHV2-70, IGHV3-11, IGHV3-13, IGHV3-23, IGHV3-30, IGHV3-33, IGHV3-48, IGHV3-53, IGHV3-7, IGHV3-9, IGHV4-34, IGHV4-39, IGHV4-59, IGHV7-81, IGKC, IGKV1-12, IGKV1-16, IGKV1-17, IGKV1-33, IGKV1-39, IGKV1-5, IGKV1D-12, IGKV1D-16, IGKV2-29, IGKV2-30, IGKV2D-28, IGKV2D-30, IGKV2D-40, IGKV3-11, IGKV3-15, IGKV3-20, IGKV3D-20, IGKV4-1, IGKV5-2, IGLC1, IGLC2, IGLC3, IGLC6, IGLC7, IGLV, IGLV1-40, IGLV1-44, IGLV1-47, IGLV1-51, IGLV2-11, IGLV2-14, IGLV2-23, IGLV2-8, IGLV3-1, IGLV3-19, IGLV3-21, IGLV3-25, IGLV3-27, IGLV6-57, IGLV7-43, JCHAIN, V1-11, V1-13, V1-16, V1-20, V1-3, V1-5, V1-7, V1-9, V2-11, V2-15, V2-17, V2-19, V2-8, V3-2, V3-3, V3-4, V4-1, V4-2, V4-6, V5-1, V5-4, V5-6.